iCHOv1_DG44: Lysine degradation
Organism: Cricetulus griseus
2 reactions.
The model file names no subsystems; reactions are grouped by the subsystem or pathway that their identifiers have in BiGG, VMH, KEGG or MetaCyc, so a group may be only a fragment of its pathway.

- 2 Oxoadipate + H+ + Lipoamide => S-Glutaryldihydrolipoamide + CO2 in the mitochondria. 2-Oxoadipate:lipoamde 2-oxidoreductase(decarboxylating and acceptor-succinylating) Lysine degradation EC:1.2.4.2, no gene assigned.
- S-Glutaryldihydrolipoamide + CoA => Dihydrolipoamide + Glutaryl-CoA mitochondria in the mitochondria. Glutaryl-CoA:dihydrolipoamide S-succinyltransferase Lysine degradation EC:2.3.1.61, no gene assigned.